Dihydrokalafungin (cpd09188) in ModelSEED biochemistry

formula C16H13O6, charge -1, mass 301.0; SMILES C[C@H]1O[C@H](CC(=O)[O-])CC2=C1C(=O)c1c(O)cccc1C2=O; InChIKey ZCJHPTKRISJQTN-SFYZADRCSA-M

Synonyms: DHK; DHKox

KEGG C12436; MetaCyc CPD1A0-6117

Formed in:
- 5-Deoxodihydrokalafungin <=> Dihydrokalafungin (rxn04528)
- H+ + Medermycin => Dihydrokalafungin (rxn04530)
- O2 + FMNH2 + 5-Deoxodihydrokalafungin => H2O + FMN + 2 H+ + Dihydrokalafungin (rxn16163, EC 1.14.14.-)
- H2O [inside] + ATP [inside] + Dihydrokalafungin [inside] => ADP [inside] + Phosphate [inside] + H+ [inside] + Dihydrokalafungin [outside] (rxn18882, EC 3.6.3.44)
- O2 + 5-Deoxodihydrokalafungin => H2O + Dihydrokalafungin (rxn39759)
Consumed in:
- Dihydrokalafungin => Actinorhodin (rxn04529)
- NADH + H+ + Dihydrokalafungin <=> NAD + Dihydrokalafungin dihydroquinone form (rxn16161)
- 2 Dihydrokalafungin => 2 H+ + actinorhodin intermediate (rxn26496)